Tle6: innate immunity interactions
Curated in InnateDB. Organism: Mus musculus.

Tle6 interacts with Irf8 (physical association; Tle6 dna). chromatin immunoprecipitation array, macrophage, ascites, PMID 21731497